MNXR160309: Incorporation of exogenous fatty acids via two-component fatty acid kinase

Reaction: 422.905706192 12methedecACP c [side 1] + 6.67745851882 12-methyl-tridecanoyl-ACP [side 1] + 89.8421691623 13-methyl-tetra-decanoyl-ACP [side 1] + 185.451234318 14-methyl-hexa-decanoyl-ACP [side 1] + 17.5030352084 14-methyl-pentadecanoyl-ACP [side 1] + 79.7248077701 15-methyl-hexa-decanoyl-ACP [side 1] + 57.6689599352 16-methyl-hexa-decanoyl-ACP [side 1] + 10.7244030757 16-methyl-pentadecanoyl-ACP [side 1] + 36.2201537839 17-methyl-hexa-decanoyl-ACP [side 1] + 12.950222582 Hexadecanoyl-acp [side 1] + 44.7187373533 Octodecanoyl-ACP [side 1] + 33.5896398219 Veganoyl-ACP [side 1] + 2.02347227843 myristoyl-[acyl-carrier protein] [side 1] + 114 phosphate [side 2] = 1000 Average acetyl-PO4- molecule [side 2] + 114 acyl carrier protein [side 2]
Not balanced or not checked. Transport between compartments.
Compounds:
- 12methedecACP c (MNXM1091594; biggM:12methedec)
- 12-methyl-tridecanoyl-ACP (MNXM1091605; biggM:12mtACP)
- 13-methyl-tetra-decanoyl-ACP (MNXM1091611; biggM:13mtdACP)
- 14-methyl-hexa-decanoyl-ACP (MNXM1091620; biggM:14mhdACP)
- 14-methyl-pentadecanoyl-ACP (MNXM1091621; biggM:14mpACP)
- 15-methyl-hexa-decanoyl-ACP (MNXM1091628; biggM:15mhdACP)
- 16-methyl-hexa-decanoyl-ACP (MNXM1091633; biggM:16mhdACP)
- 16-methyl-pentadecanoyl-ACP (MNXM1091634; biggM:16mpACP)
- 17-methyl-hexa-decanoyl-ACP (MNXM1091639; biggM:17mhdACP)
- Hexadecanoyl-acp (MNXM1093143; biggM:hedACP)
- Octodecanoyl-ACP (MNXM1093476; biggM:octACP)
- Veganoyl-ACP (MNXM1094431; biggM:vegACP)
- myristoyl-[acyl-carrier protein] (MNXM728548; chebi:50651), C14H27OS*, charge 0, SMILES [*]SC(=O)CCCCCCCCCCCCC
- phosphate (MNXM9; chebi:43474), HO4P, charge -2, SMILES [H]OP(=O)([O-])[O-]
- Average acetyl-PO4- molecule (MNXM1092521; biggM:act)
- acyl carrier protein (named as in the source reaction)

The same reaction in each source database:
- BiGG PAT2 (Incorporation of exogenous fatty acids via two-component fatty acid kinase): 0.114 Acyl carrier protein [cytosol] + Average acetyl-PO4- molecule [cytosol] = 0.114 Phosphate [cytosol] + 0.422905706192 12methedecACP c [extracellular] + 0.00667745851882 12-methyl-tridecanoyl-ACP [extracellular] + 0.0898421691623 13-methyl-tetra-decanoyl-ACP [extracellular] + 0.185451234318 14-methyl-hexa-decanoyl-ACP [extracellular] + 0.0175030352084 14-methyl-pentadecanoyl-ACP [extracellular] + 0.0797248077701 15-methyl-hexa-decanoyl-ACP [extracellular] + 0.0576689599352 16-methyl-hexa-decanoyl-ACP [extracellular] + 0.0107244030757 16-methyl-pentadecanoyl-ACP [extracellular] + 0.0362201537839 17-methyl-hexa-decanoyl-ACP [extracellular] + 0.012950222582 Hexadecanoyl-acp [extracellular] + 0.00202347227843 Myristoyl-ACP (n-C14:0ACP) [extracellular] + 0.0447187373533 Octodecanoyl-ACP [extracellular] + 0.0335896398219 Veganoyl-ACP [extracellular]
